EVC2+SMO
Organism: Homo sapiens
Identifier: complex of Q86UK5_Q99835

Regulation collected from pathway and interaction resources:
- Signalling regulators without a cited paper, each activates EVC2+SMO: SMO [KEGG-MEDICUS]

Intercellular roles and location: adhesion, cell adhesion, plasma membrane, transmembrane